# CHUK-IQGAP2-AKAP8L-RELA-TNIP2 complex

Organism: Homo sapiens

## Subunits
A-kinase anchor protein 8-like (AKAP8L, UniProt Q9ULX6). Could play a role in constitutive transport element (CTE)-mediated gene expression. Does not seem to be implicated in the binding of regulatory subunit II of PKA. May be involved in nuclear envelope breakdown and chromatin condensation. May regulate the initiation phase of DNA replication when associated with TMPO-beta.
Inhibitor of nuclear factor kappa-B kinase subunit alpha (CHUK, UniProt O15111), EC 2.7.11.10. Acts as part of the IKK complex in the conventional pathway of NF-kappa-B activation and phosphorylates inhibitors of NF-kappa-B thus leading to the dissociation of the inhibitor/NF- kappa-B complex and ultimately the degradation of the inhibitor. As part of the non-canonical pathway of NF-kappa-B activation, the MAP3K14-activated CHUK/IKKA homodimer phosphorylates NFKB2/p100 associated with RelB, inducing its proteolytic processing to NFKB2/p52 and the formation of NF-kappa-B RelB-p52 complexes. Also phosphorylates NCOA3. Phosphorylates 'Ser-10' of histone H3 at NF- kappa-B-regulated promoters during inflammatory responses triggered by cytokines
Ras GTPase-activating-like protein IQGAP2 (IQGAP2, UniProt Q13576). Binds to activated CDC42 and RAC1 but does not seem to stimulate their GTPase activity. Associates with calmodulin.
Transcription factor p65 (RELA, UniProt Q04206). NF-kappa-B is a pleiotropic transcription factor present in almost all cell types and is the endpoint of a series of signal transduction events that are initiated by a vast array of stimuli related to many biological processes such as inflammation, immunity, differentiation, cell growth, tumorigenesis and apoptosis. NF-kappa-B is a homo- or heterodimeric complex formed by the Rel-like domain-containing proteins RELA/p65, RELB, NFKB1/p105, NFKB1/p50, REL and NFKB2/p52 and the heterodimeric p65-p50 complex appears to be most abundant one. The dimers bind at kappa-B sites in the DNA of their target genes and the individual dimers have distinct preferences for different kappa-B sites that they can bind with distinguishable affinity and specificity. Different dimer combinations act as transcriptional activators or repressors, respectively. NF-kappa-B is controlled by various mechanisms of post-translational modification and subcellular compartmentalization as well as by interactions with other cofactors or corepressors. NF-kappa-B complexes are held in the cytoplasm in an inactive state complexed with members of the NF-kappa-B inhibitor (I-kappa-B) family. In a conventional activation pathway, I-kappa-B is phosphorylated by I-kappa-B kinases (IKKs) in response to different activators, subsequently degraded thus liberating the active NF-kappa-B complex which translocates to the nucleus. NF-kappa-B heterodimeric p65-p50 and p65-c-Rel complexes are transcriptional activators. The NF-kappa-B p65-p65 complex appears to be involved in invasin-mediated activation of IL-8 expression. The inhibitory effect of I-kappa-B upon NF-kappa-B the cytoplasm is exerted primarily through the interaction with p65. p65 shows a weak DNA-binding site which could contribute directly to DNA binding in the NF-kappa-B complex. Associates with chromatin at the NF-kappa-B promoter region via association with DDX1. Essential for cytokine gene expression in T-cells (PubMed:15790681).
TNFAIP3-interacting protein 2 (TNIP2, UniProt Q8NFZ5). Inhibits NF-kappa-B activation by blocking the interaction of RIPK1 with its downstream effector NEMO/IKBKG. Forms a ternary complex with NFKB1 and MAP3K8 but appears to function upstream of MAP3K8 in the TLR4 signaling pathway that regulates MAP3K8 activation. Involved in activation of the MEK/ERK signaling pathway during innate immune response; this function seems to be stimulus- and cell type specific. Required for stability of MAP3K8. Involved in regulation of apoptosis in endothelial cells; promotes TEK agonist-stimulated endothelial survival. May act as transcriptional coactivator when translocated to the nucleus. Enhances CHUK-mediated NF-kappa-B activation involving NF-kappa-B p50-p65 and p50-c-Rel complexes.